Organism: Maridesulfovibrio salexigens (strain ATCC 14822 / DSM 2638 / NCIMB 8403 / VKM B-1763) (Desulfovibrio salexigens)

Sub-pathway: pyruvate from D-glyceraldehyde 3-phosphate
Step 2 of 5: Phosphoglycerate kinase, gene pgk (Desal_1935), UniProt C6BUI7, EC 2.7.2.3
  (2R)-3-phosphoglycerate + ATP = (2R)-3-phospho-glyceroyl phosphate + ADP [RHEA:14801]
  Location: Cytoplasm
  Evidence for the pathway: by sequence model
Step 4 of 5: Enolase, gene eno (Desal_3426), UniProt C6BSL8, EC 4.2.1.11
  (2R)-2-phosphoglycerate = phosphoenolpyruvate + H2O [RHEA:10164]
  Cofactors: Mg(2+)
  Location: Cytoplasm. Secreted. Cell surface
  Evidence for the pathway: by sequence model

Pathway: glycolysis (carbohydrate degradation) in Maridesulfovibrio salexigens (strain ATCC 14822 / DSM 2638 / NCIMB 8403 / VKM B-1763) (Desulfovibrio salexigens).
